Regulon: BsdA regulon
Species: Bacillus licheniformis DSM 13
Database: RegPrecise 3
Biological process: Salicylic acid resistance
Effector: Salicylate
Regulator family: LysR
Regulator locus tag: BLi00425
Regulog: BsdA - Bacillales
Regulator type: Transcription factor
Regulation mode: repressor (activator)
Size: 5 genes in 2 operons
Method: comparative genomics reconstruction; positions are relative to the first gene's start codon

Regulated operons:
- bsdB-bsdC-bsdD1-bsdD2. Site: ATACCTTTAGAGTAT at -102 (score 5.6). Genes: bsdB (BLi00426): 4-hydroxybenzoate decarboxylase subunit B (EC 4.1.1.61); bsdC (BLi00427): 4-hydroxybenzoate decarboxylase C (EC 4.1.1.61); bsdD1 (BLi00428): 4-hydroxybenzoate decarboxylase D (EC 4.1.1.61); bsdD2 (BLi00429): 4-hydroxybenzoate decarboxylase D (EC 4.1.1.61).
- bsdA. Site: ATACTCTAAAGGTAT at -34 (score 5.6). Genes: bsdA (BLi00425): Transcriptional regulator of salicylic acid resistance, LysR family.
